One-pot synthesis, NMR, quantum chemical approach, molecular docking studies, drug-likeness and in-silico ADMET prediction of novel 1-(2,3-dihydrobenzo[1,4]dioxin-6-yl)-2-(furan-2-yl)-4,5-diphenyl-1H-imidazole derivatives
One-pot synthesis, NMR, quantum chemical approach, molecular docking studies, drug-likeness and in-silico ADMET prediction of novel 1-(2,3-dihydrobenzo[b][1,4]dioxin-6-yl)-2-(furan-2-yl)-4,5-diphenyl-1H-imidazole derivatives. D. Rajaraman, et al. J Mol Struct. 2022 Oct 15 ;1273:134314-134314. PMC9576197, SF1

Pathway for the Synthesis of 1-(2,3-dihydrobenzo[b][1,4]dioxin-6-yl)-2-(furan-2-yl)-4,5-diphenyl-1H-imidazole.
